A biochemical reaction

Equation
L-Rhamnono-1,4-lactone + H2O <=> L-Rhamnonate

Compounds
  H2O (C00001, H2O)
  L-Rhamnonate (C01934, C6H12O6)
  L-Rhamnono-1,4-lactone (C02991, C6H10O5)

Substrate-product pairs
  L-Rhamnonate / L-Rhamnono-1,4-lactone (RC00537)

Pathways
  Fructose and mannose metabolism (map00051)
  Metabolic pathways (map01100)
  Microbial metabolism in diverse environments (map01120)

Name of this reaction: L-rhamno-1,4-lactone lactonohydrolase
KEGG reaction R03772

Enzymes
  L-rhamnono-1,4-lactonase (EC 3.1.1.65)

Orthologs
  L-rhamnono-1,4-lactonase (LRA2, K18338)

Cross-references
  RHEA: 10291
